Pathway figure: Genome-Wide Analysis of Heteroduplex DNA in Mismatch Repair–Deficient Yeast Cells Reveals Novel Properties of Meiotic Recombination Pathways
Paper: Genome-Wide Analysis of Heteroduplex DNA in Mismatch Repair–Deficient Yeast Cells Reveals Novel Properties of Meiotic Recombination Pathways. Emmanuelle Martini, et al. PLoS Genet. 2011 Sep;7(9):e1002305. PMC3183076, F1

Caption: For simplicity, only two homologous DNA molecules are represented, one red and one blue. The 3′ DNA end is identified by an arrow when appropriate. Newly synthesized DNA is represented as a dotted line. After a DSB is made, 5′ to 3′ end resection followed by 3′ end invasion of an intact homoduplex DNA molecule are common steps to all recombination pathways. Three major recombination pathways are distinguished according to the intermediates formed. On the left, after 3′ end invasion, DNA synthesis extends the invading end prior to the dismantling of this evanescent intermediate. The DSB is eventually repaired after annealing of the two ends, and gap fill in (a) (SDSA model, ). This pathway generates exclusively NCOs with only one hDNA tract. Both ends of a DSB can formally engage in two independent SDSA reactions, generating also a NCO but with two hDNA tracts distributed on the same chromatid in a trans configuration (b). In the middle, after 3′ end invasion, a stable SEI intermediate is formed and is processed into a double Holliday junction-containing intermediate. dHJ resolution can formally lead to CO if the four nicks (arrowheads) cleave four different DNA strands (e), or NCO if the four nicks affect only two DNA strands (d) (these two pathways illustrate the canonical DSBR model ). Note that filled and unfilled arrowheads illustrate the two possible resolutions of the same dHJ. The crossover point is defined by the two vertical arrowheads. The top CO pattern therefore corresponds to resolution by the filled arrowheads, and the bottom CO pattern corresponds to resolution by the unfilled arrowheads. Both COs and NCOs resulting from dHJ resolution present two hDNA tracts distributed on the two non-sister chromatids involved in the repair reaction. Alternatively, a dHJ can be dissolved by the combined action of a helicase and a type I topoisomerase and give rise to a NCO with two hDNA tracts on the same chromatid in a trans configuration (c). On the right, after 3′ end invasion, a less stable intermediate than the aforementioned SEI is formed and contains two nicked HJs (f). Structure-specific endonucleases like Mus81 can process such an intermediate into a CO with two hDNA tracts distributed on the two non-sister chromatids involved in the repair reaction, as for the canonical DSBR model (f). The notation 5:3_5:3* stands for two consecutive half conversions or hDNA tracts with the same global strand asymmetry but with different strand distributions. Trans hDNAs are defined by two such hDNA tracts on the same chromatid, while dHJ resolution leads to two such hDNA tracts on two non-sister chromatids.
